MNXR113248: reaction in the MetaNetX namespace

Reaction: S-(2E,6E)-farnesyl-L-cysteine = Protein C-terminal S-farnesyl-L-cysteine methyl ester
Not balanced or not checked.
Compounds:
- S-(2E,6E)-farnesyl-L-cysteine (MNXM4102; chebi:62141), C18H31NO2S, charge 0, SMILES CC(C)=CCC/C(C)=C/CC/C(C)=C/CSC[C@H]([NH3+])C(=O)[O-]
- Protein C-terminal S-farnesyl-L-cysteine methyl ester (MNXM739084; keggC:C04748), C23H37N3O4S*2, charge 0, SMILES [*][C@H](N)C(=O)N[C@@H]([*])C(=O)N[C@@H](CSC/C=C(\C)CC/C=C(\C)CCC=C(C)C)C(=O)OC

The same reaction in each source database:
- KEGG R09847: Protein C-terminal S-farnesyl-L-cysteine methyl ester <=> Farnesylcysteine
